Ift80 mouse PMID:32227389
Organism: Mus musculus
Type: Gene Ontology causal activity model
Gene products: Ift80

Activities:
1. activity of Ift80 [PMID 32227389]
   is causally upstream of or within cilium assembly [PMID 32227389]

2. activity of Ift80 [PMID 32227389]
   is causally upstream of or within cartilage development [PMID 32227389]

3. activity of Ift80 [PMID 32227389]
   is causally upstream of or within apoptotic process [PMID 32227389]

4. activity of Ift80 [PMID 32227389]
   is causally upstream of or within gene expression [PMID 32227389]

5. activity of Ift80 [PMID 32227389]
   is causally upstream of or within smoothened signaling pathway [PMID 32227389]

6. activity of Ift80 [PMID 32227389]
   is causally upstream of or within ossification [PMID 32227389]

7. activity of Ift80 [PMID 32227389]
   is causally upstream of or within cell population proliferation [PMID 32227389]